MNXR171702: reaction in the MetaNetX namespace

Reaction: UDP + H(+) + rebaudioside M = rebaudioside D + UDP-alpha-D-glucose
Mass and charge balanced.

The same reaction in each source database:
- Rhea 61776: rebaudioside D + UDP-alpha-D-glucose = rebaudioside M + UDP + H(+)
